Fiber cells, ovule
Gossypium hirsutum, GreenCells

Tissue: ovule

Markers from single-cell data (lncRNA) (21):
- XLOC_083940
- XLOC_078364
- XLOC_059064
- XLOC_083213
- XLOC_003649
- XLOC_030402
- XLOC_047603
- XLOC_071021
- XLOC_084016
- XLOC_014568
- XLOC_073014
- XLOC_032813
- XLOC_044440
- XLOC_052110
- XLOC_078801
- XLOC_071342
- XLOC_000342
- XLOC_028371
- XLOC_022922
- XLOC_062677
- XLOC_016857
